Organism: Homo sapiens
Source: DisGeNet, disease

Members (4):
- ERCC1, ERCC2, ERCC5, ERCC6

Category: CAMFAK syndrome